ent-epiafzelechin-(2alpha-O-7,4alpha-8)-ent-epicatechin-(2alpha-O-7,4alpha-8)-ent-afzelechin
Danio rerio, Comparative Toxicogenomics Database, MeSH C585306

Effects on cell and tissue processes:
- ent-epiafzelechin-(2alpha-O-7,4alpha-8)-ent-epicatechin-(2alpha-O-7,4alpha-8)-ent-afzelechin inhibits the reaction [Glucose results in increased vasodilation], in Embryo, Nonmammalian, Retina, Retinal Vessels (PMID 24131240)
